Organism: Mus musculus
Source: iPTMnet
Note: the organism is that of the substrates

Substrates (phosphorylation sites) (2):
- Mapk1 (mitogen-activated protein kinase 1): T183 (UniProt); Y185 (UniProt); PMID 17242355
- Mapk3 (mitogen-activated protein kinase 3): T203 (UniProt); Y205 (UniProt); PMID 17947660

Enzyme: MAP2K1
